Organism: Homo sapiens
Source: CORUM
Cell line: COS cells
Purification: anti tag coimmunoprecipitation
Reference: PMID 10520995

Subunits (2):
- PLXNB1 (plexin B1): Plexin-B1
- NRP1 (neuropilin 1): Neuropilin-1

Complex: PlexinB1-Nrp1 complex
Functions: nervous system development
